Organism: Mus musculus
Source: TRRUST v2
Content: regulatory links found by sentence-based text mining and checked by hand

Targets, direction not stated (1):
- Il2 (interleukin 2): PMID 9547358

Transcription factor: Nfatc2ip (nuclear factor of activated T cells, cytoplasmic, calcineurin dependent 2 interacting protein)
